Organism: Escherichia coli O8 (strain IAI1)

Member: Lipopolysaccharide core heptose(II)-phosphate phosphatase, gene ais (ECIAI1_2327), UniProt B7M5T4, EC 3.1.3.-
  Location: Periplasm
  Function: Catalyzes the dephosphorylation of heptose(II) of the outer membrane lipopolysaccharide core.
  Evidence for the pathway: by sequence model

Pathway: lipopolysaccharide metabolism (bacterial outer membrane biogenesis) in Escherichia coli O8 (strain IAI1).
